Dot1 in the DNA damage response
DOT1L and H3K79 Methylation in Transcription and Genomic Stability. Katherine Wood, et al. Biomolecules. 2018 Mar;8(1):11. PMC5871980, F4

The role of Dot1 in the DNA damage response. The yeast proteins are shown, and the steps in which Dot1 has a positive effect are outlined in red. Several different DNA repair pathways can be used to respond to different types of DNA damage, and Dot1 is implicated in a number of these. Loss of H3K79me impairs ultraviolet (UV)-induced lesion repair pathways, leading to UV-hypersensitivity. Dot1 maintains genomic integrity by inhibiting the translesion synthesis (TLS) pathway in response to alkylating agents. Recruitment of Dot1 and subsequent recruitment of Rad9 are required for regulating the 5′–3′ resection step in homologous recombination (HR)-mediated repair of ionizing radiation (IR)-induced DNA double-strand breaks (DSBs). Additionally, H3K79 methylation is required for cohesin recruitment, key for maintaining chromosome structure and for efficient sister chromatid recombination (SCR) to repair DSBs Dot1 is also required for checkpoint function at both G1 and G2. Following recognition and binding of sensor proteins to DNA damage sites, mediator proteins including Rad9 are recruited and activated by phosphorylation. H3K79 methylation by Dot1 is essential for the recruitment of Rad9 and phosphorylation of the downstream transducer protein Rad53, allowing the cell to enter an arrest phenotype at G1/S or G2 upon DNA damage.
